Methylglyoxal Metabolism in Escherichia coli SMS-3-5
Subsystem of iEcSMS35_1347, a genome-scale metabolic model of Escherichia coli SMS-3-5. It holds 9 reactions and 8 genes.

1. Aminoacetone:oxygen oxidoreductase(deaminating)(flavin-containing) (AACTOOR), EC 1.4.3.4, 1.4.3.21, 1.4.3.6
   Aminoacetone + H2O + O2 → Hydrogen peroxide + Methylglyoxal + Ammonium  (cytosol)

2. Aldose reductase (methylglyoxal) (ALR2), EC 1.1.1.-
   H+ + Methylglyoxal + NADPH → Acetol cytosol + NADP+  (cytosol)
   Genes: dkgA [EcSMS35_3297] or dkgB [EcSMS35_0222] or EcSMS35_1410 or EcSMS35_3287

3. D-Lactaldehyde:NAD+ 1-oxidoreductase (LALDO2x), EC 1.1.1.79, 1.1.1.78
   H+ + Methylglyoxal + NADH → D-Lactaldehyde + NAD+  (cytosol)
   Genes: gldA [EcSMS35_4393]

4. Lacaldehyde reductase (R-propane-1,2-diol forming) (LCARR), EC 1.1.1.77
   H+ + D-Lactaldehyde + NADH ⇌ (R)-Propane-1,2-diol + NAD+  (cytosol)

5. L-Lactaldehyde:NADP+ 1-oxidoreductase (LALDO3), EC 1.1.1.283, 1.2.1.49
   H+ + Methylglyoxal + NADPH → L-Lactaldehyde + NADP+  (cytosol)

6. Lactoylglutathione lyase (LGTHL), EC 4.4.1.5
   Reduced glutathione + Methylglyoxal → (R)-S-Lactoylglutathione  (cytosol)
   Genes: gloA [EcSMS35_1547]

7. Hydroxyacylglutathione hydrolase (GLYOX), EC 3.1.2.6
   H2O + (R)-S-Lactoylglutathione → Reduced glutathione + H+ + D-Lactate  (cytosol)
   Genes: gloB [EcSMS35_0226]

8. Glyoxalase III (GLYOX3), EC 4.2.1.130
   H2O + Methylglyoxal → H+ + D-Lactate  (cytosol)

9. Methylglyoxal synthase (MGSA), EC 4.2.3.3
   Dihydroxyacetone phosphate → Methylglyoxal + Phosphate  (cytosol)
   Genes: mgsA [EcSMS35_2156]